Aicda: innate immunity interactions
Curated in InnateDB. Organism: Mus musculus.

- Aicda interacts with Apex1 (physical association). coimmunoprecipitation, B cell, PMID 24097111
- Aicda interacts with Igh-VJ558 (physical association; Igh-VJ558 dna). chromatin immunoprecipitation assay, B cell, PMID 24097111
- Aicda interacts with Irf8 (transcriptional regulation; Aicda dna). chromatin immunoprecipitation assays, B cell, follicular lymphoma cell, PMID 16380510
- Aicda interacts with Ptbp2 (physical association). anti bait coimmunoprecipitation, B cell, spleen, PMID 21186367; pull down, epithelial cell, embryonic kidney cell line, PMID 21186367
- Batf interacts with Aicda (physical association; Aicda dna). chromatin immunoprecipitation assay, T cell, PMID 21572431
- Complex of 12 interactors (physical association). pull down, B cell, B-lymphoma cell line, PMID 21186367
- Complex of 20 interactors (physical association). pull down, B cell, B-lymphoma cell line, PMID 21186367
- Complex of 9 interactors (physical association). pull down, B cell, B-lymphoma cell line, PMID 21186367
- Irf4 interacts with Aicda (physical association; Aicda dna). chromatin immunoprecipitation assay, B cell, PMID 22370718
- Mir155 interacts with Aicda (translational regulation; Mir155 rna, Aicda rna). fluorescence technology, B-cell lymphoma cell, PMID 18450484
- Stat3 interacts with Aicda (physical association; Aicda dna). chromatin immunoprecipitation assay, B cell, PMID 22370718
- Top2b interacts with Aicda (physical association). anti bait coimmunoprecipitation, B cell, spleen, PMID 21186367; anti tag coimmunoprecipitation, B cell, spleen, PMID 21186367